LPS lipid A biosynthesis in Pectobacterium atrosepticum (strain SCRI 1043 / ATCC BAA-672) (Erwinia carotovora subsp. atroseptica)

Class: Bacterial outer membrane biogenesis

Member: Bifunctional protein GlmU, gene glmU (ECA4509), UniProt Q6CYJ8, EC 2.7.7.23, 2.3.1.157
  alpha-D-glucosamine 1-phosphate + acetyl-CoA = N-acetyl-alpha-D-glucosamine 1-phosphate + CoA + H(+) [RHEA:13725]
  N-acetyl-alpha-D-glucosamine 1-phosphate + UTP + H(+) = UDP-N-acetyl-alpha-D-glucosamine + diphosphate [RHEA:13509]
  Cofactors: Mg(2+)
  Location: Cytoplasm
  Function: Catalyzes the last two sequential reactions in the de novo biosynthetic pathway for UDP-N-acetylglucosamine (UDP-GlcNAc). The C-terminal domain catalyzes the transfer of acetyl group from acetyl coenzyme A to glucosamine-1-phosphate (GlcN-1-P) to produce N-acetylglucosamine-1-phosphate (GlcNAc-1-P), which is converted into UDP-GlcNAc by the transfer of uridine 5-monophosphate (from uridine 5-triphosphate), a reaction catalyzed by the N-terminal domain.
  Evidence for the pathway: by sequence model
